Mitochondria-associated ER membranes in normal versus cancer cells
Lipid Transfer Proteins and Membrane Contact Sites in Human Cancer. Diego Peretti, et al. Front Cell Dev Biol. 2019;7:371. PMC6989408, F5

Mitochondria-associated ER membranes in normal versus cancer cells. Schematic cartoon illustrating ER-mitochondria (MAMs) tethering proteins. MAMs regulate lipid transfer and play an important role in Ca2+ homeostasis by orchestrating Ca2+ shuttling from ER to mitochondria. Normal cells rely on oxidative phosphorylation for energy production, and possess normal MAM configuration, which promotes apoptotic cell death in response to calcium overloading. Conversely in cancer cells, which use the glycolytic pathway to produce ATP, expression level of tethering proteins is altered and “aberrant” MAMs are formed. In most cases, the ER-mitochondria contact is reduced and, hence, also the mitochondrial calcium uptake, favoring cell survival and resistance to chemotherapeutic drugs. Multiple proteins are involved in ER-mitochondria tethering (), those that are described in the text and the figures are: TMX1, thioredoxin related transmembrane protein 1; PTPIP51, protein tyrosine phosphatase-interacting protein 51; VAPB, VAMP-associated protein B; Mfn1/2, Mitofusin 1/2; PERK, protein kinase RNA-like ER kinase; GRP75, glucose-regulated protein 75; IP3R, IP3 (inositol 1,4,5-trisphosphate) receptor; VDAC, voltage-dependent anion channel; PACS2, phosphofurin acidic cluster sorting protein 2.

Candidate Homo sapiens genes, from OCR of the figure and alias matching: TMX1, PACS2, VAPB, MFN2, MFN1
Candidate Mus musculus genes, from OCR of the figure and alias matching: Tmx1, Pacs2, Vapb, Mfn2, Mfn1
